Pathway figure: Molecular pathology of FLS in RA
Paper: Duality of fibroblast-like synoviocytes in RA: passive responders and imprinted aggressors. Nunzio Bottini, et al. Nat Rev Rheumatol. ;9(1):24-33. PMC3970924, F2
Text mining of the figure suggests these Homo sapiens genes: TNF, FAS, PTEN, SRC, FOS, JUN

Caption: Molecular pathology of FLS in RA. Upward and downward arrows indicate changed functional levels of the corresponding protein in RA FLS (cultured FLS derived from patients with RA) versus osteoarthritis and/or normal FLS. a | Enhanced MAPK signalling increases production of MMPs and cytokines in RA. The JNK pathway is shown; analogous cascades in the ERK and p38 MAPK pathways are not shown. Ligation of surface receptors activates the MAPK pathway, leading to phosphorylation of JNKs and increased expression of genes such as MMP genes. JNKs are hyperactive in RA FLS, whereas GADD45β expression is reduced; SRC and RAF activity are increased, which further contributes to JNK activation. b | Activation of the NFκB pathway is increased in RA FLS. Stimulation of surface receptors increases IKKβ activation, leading to degradation of IκB. Nuclear translocation of NFκB leads to transcription of proinflammatory genes. Increased activation of NFκB activity in RA is promoted, in part, by overexpression of PI3K and/or decreased expression of PTEN in the RA synovium. c | Damage to key regulators including mitochondrial genes and p53 underlies the reduced tendency of RA FLS to undergo apoptosis. Increased activation and/or expression of c-FLIP and Bcl-2 and altered sumoylation contribute to enhanced survival of RA FLS. Abbreviations: Bcl-2, apoptosis regulator Bcl-2; c-FLIP, cellular FLICE-like inhibitory protein; ERK, extracellular signal-regulated kinase; FASL, FAS ligand; FLS, fibroblast-like synoviocytes; GADD45β, growth arrest and DNA damage-inducible protein GADD45β; IκB, inhibitor of NFκB; IKKβ, IκB kinase β; JNK, c-Jun N-terminal kinase; MAPK, mitogen-activated protein kinase; MKK7, MAPK kinase 7; MMP, matrix metalloproteinase; NFκB, nuclear factor κB; p53, cellular tumour antigen p53; PI3K, phosphoinositide 3-kinase; PTEN, phosphatidylinositol 3,4,5-trisphosphate 3-phosphatase and dual-specificity protein phosphatase; PUMA, p53 upregulated modulator of apoptosis; RAF, RAF proto-oncogene serine/threonine-protein kinase; SRC, proto-oncogene tyrosine-protein kinase Src; TAK1, transforming growth factor β-activated kinase 1; TLR, Toll-like receptor.
